# BEST1
Type: protein
Organism: Homo sapiens
Identifier: O76090
Protein name: Bestrophin-1

Curated causal relations that act on it:
1. CRX (Cone-rod homeobox protein) increases the expression of BEST1 by transcriptional regulation (indirect).
  Evidence (PMID 18849347; in vitro): Three OTX family proteins - OTX1, OTX2 and CRX - bound to both Sites 1 and 2 in vitro, and all of them increased BEST1 promoter activity.
2. MITF (Microphthalmia-associated transcription factor) increases the expression of BEST1 by transcriptional regulation (indirect).
  Evidence (PMID 20530484; Mus musculus): BEST1 promoter activity was increased by SOX9 overexpression and decreased by siRNA-mediated SOX9 knockdown. SOX9 physically interacted with MITF and OTX2 and orchestrated synergistic activation of the BEST1 promoter with the paired SOX site playing essential roles.
  Evidence (PMID 14982938; Homo sapiens, D-407 cell): These studies define the VMD2 promoter region sufficient to drive RPE-specific expression in the eye, identify positive regulatory regions in vitro, and suggest that MITF as well as other E-box binding factors may act as positive regulators of VMD2 expression.
3. OTX1 (Homeobox protein OTX1) increases the expression of BEST1 by transcriptional regulation (indirect).
  Evidence (PMID 18849347; in vitro): Three OTX family proteins - OTX1, OTX2 and CRX - bound to both Sites 1 and 2 in vitro, and all of them increased BEST1 promoter activity.
4. OTX2 (Homeobox protein OTX2) increases the expression of BEST1 by transcriptional regulation (indirect).
  Evidence (PMID 20530484; Mus musculus): BEST1 promoter activity was increased by SOX9 overexpression and decreased by siRNA-mediated SOX9 knockdown. SOX9 physically interacted with MITF and OTX2 and orchestrated synergistic activation of the BEST1 promoter with the paired SOX site playing essential roles.
  Evidence (PMID 18849347; in vitro): Three OTX family proteins - OTX1, OTX2 and CRX - bound to both Sites 1 and 2 in vitro, and all of them increased BEST1 promoter activity.
5. SOX9 (Transcription factor SOX-9) increases the expression of BEST1 by transcriptional regulation (indirect).
  Evidence (PMID 20530484; Mus musculus): BEST1 promoter activity was increased by SOX9 overexpression and decreased by siRNA-mediated SOX9 knockdown.
6. PRKCD (Protein kinase C delta type) down-regulates the activity of BEST1 by phosphorylation at Ser358 (SAQFRRAsFMGSTFN).
  Evidence (PMID 19635817; Homo sapiens): We have identified a PKC phosphorylation site (S358) located in the C terminal region of hBest1 critical for channel rundown. Phosphorylation of this site by PKC activators and PP2A inhibitors reduces channel rundown.